MNXR182380: RXN66-311.c.metaexp.NAD_NADH

Reaction: NADH (MNXM10) + H(+) (MNXM1) + O2 (MNXM735438) + 4alpha-hydroxymethyl-4beta-methylzymosterol (MNXM738830) = 4beta-methylzymosterol-4alpha-carbaldehyde (MNXM739477) + NAD(+) (MNXM8) + 2 H2O (WATER)
Mass and charge balanced.
Compounds:
- NADH (MNXM10; chebi:57945), C21H27N7O14P2, charge -2, SMILES NC(=O)C1=CN([C@@H]2O[C@H](COP(=O)([O-])OP(=O)([O-])OC[C@H]3O[C@@H](N4C=NC5=C4N=CN=C5N)[C@H](O)[C@@H]3O)[C@@H](O)[C@H]2O)C=CC1
- H(+) (MNXM1; mnx:PROTON), H, charge 1, SMILES [H+]
- O2 (MNXM735438; chebi:15379), O2, charge 0, SMILES O=O
- 4alpha-hydroxymethyl-4beta-methylzymosterol (MNXM738830; chebi:87289), C29H48O2, charge 0, SMILES CC(C)=CCC[C@@H](C)[C@H]1CC[C@H]2C3=C(CC[C@]12C)[C@@]1(C)CC[C@H](O)[C@@](C)(CO)[C@@H]1CC3
- 4beta-methylzymosterol-4alpha-carbaldehyde (MNXM739477; chebi:87287), C29H46O2, charge 0, SMILES CC(C)=CCC[C@@H](C)[C@H]1CC[C@H]2C3=C(CC[C@]12C)[C@@]1(C)CC[C@H](O)[C@@](C)(C=O)[C@@H]1CC3
- NAD(+) (MNXM8; chebi:57540), C21H26N7O14P2, charge -1, SMILES NC(=O)C1=CC=C[N+]([C@@H]2O[C@H](COP(=O)([O-])OP(=O)([O-])OC[C@H]3O[C@@H](N4C=NC5=C4N=CN=C5N)[C@H](O)[C@@H]3O)[C@@H](O)[C@H]2O)=C1
- H2O (WATER; mnx:WATER), H2O, charge 0, SMILES [H]O[H]
EC numbers: 1.14.13.72 (Transferred entry: 1.14.18.9)

The same reaction in each source database:
- ModelSEED rxn37510 (RXN66-311.c.metaexp.NAD_NADH): NADH + O2 + H+ + 4alpha-hydroxymethyl-4beta-methyl-5alpha-cholesta-8,24-dien-3beta-ol = 2 H2O + NAD + 4alpha-formyl-4beta-methyl-5alpha-cholesta-8,24-dien-3beta-ol
- ModelSEED rxn37512 (RXN66-311.e.metaexp.NAD_NADH): NADH + O2 + H+ + 4alpha-hydroxymethyl-4beta-methyl-5alpha-cholesta-8,24-dien-3beta-ol = 2 H2O + NAD + 4alpha-formyl-4beta-methyl-5alpha-cholesta-8,24-dien-3beta-ol
- ModelSEED rxn37514 (RXN66-311.r.metaexp.NAD_NADH): NADH + O2 + H+ + 4alpha-hydroxymethyl-4beta-methyl-5alpha-cholesta-8,24-dien-3beta-ol = 2 H2O + NAD + 4alpha-formyl-4beta-methyl-5alpha-cholesta-8,24-dien-3beta-ol
